Reaction catalysed:
- beta-alanine + 2-oxoglutarate = 3-oxopropanoate + L-glutamate
Rhea reactions: beta-alanine + 2-oxoglutarate = 3-oxopropanoate + L-glutamate (RHEA:30699)

This is EC 2.6.1.120, beta-alanine--2-oxoglutarate transaminase.
Class: Transferases (EC 2.-.-.-) > Transferring nitrogenous groups (EC 2.6.-.-) > Transaminases (EC 2.6.1.-)
Comments:
- The enzyme, found in many Gram-positive bacteria, participates in the reductive degradation of pyrimidines.
- In eukaryotes this activity is catalyzed by EC 2.6.1.19.
